Protoheme biosynthesis in Parasynechococcus marenigrum (strain WH8102)

Class: Porphyrin-containing compound metabolism

Sub-pathway: protoheme from protoporphyrin-IX
Step 1 of 1: Ferrochelatase, gene hemH (SYNW1747), UniProt Q7U5G0, EC 4.98.1.1
  heme b + 2 H(+) = protoporphyrin IX + Fe(2+) [RHEA:22584]
  Location: Cytoplasm
  Function: Catalyzes the ferrous insertion into protoporphyrin IX.
  Evidence for the pathway: by sequence model
